EC 1.1.1.232: 15-hydroxyicosatetraenoate dehydrogenase

Reaction catalysed:
- (15S)-hydroxy-(5Z,8Z,11Z,13E)-eicosatetraenoate + NAD(+) = 15-oxo-(5Z,8Z,11Z,13E)-eicosatetraenoate + NADH + H(+)
- (15S)-hydroxy-(5Z,8Z,11Z,13E)-eicosatetraenoate + NADP(+) = 15-oxo-(5Z,8Z,11Z,13E)-eicosatetraenoate + NADPH + H(+)
Class: Oxidoreductases (EC 1.-.-.-) > Acting on the CH-OH group of donors (EC 1.1.-.-) > With NAD(+) or NADP(+) as acceptor (EC 1.1.1.-)
Rhea reactions: (15S)-hydroxy-(5Z,8Z,11Z,13E)-eicosatetraenoate + NAD(+) = 15-oxo-(5Z,8Z,11Z,13E)-eicosatetraenoate + NADH + H(+) (RHEA:23260); (15S)-hydroxy-(5Z,8Z,11Z,13E)-eicosatetraenoate + NADP(+) = 15-oxo-(5Z,8Z,11Z,13E)-eicosatetraenoate + NADPH + H(+) (RHEA:23264)

Swiss-Prot proteins (6 in 6 organisms):
- Bos taurus (Bovine): HPGD (Q3T0C2)
- Cavia porcellus (Guinea pig): HPGD (P70684)
- Homo sapiens (Human): HPGD (P15428)
- Macaca fascicularis (Crab-eating macaque) (Cynomolgus monkey): HPGD (Q8MJY8)
- Mus musculus (Mouse): Hpgd (Q8VCC1)
- Rattus norvegicus (Rat): Hpgd (O08699)
